Reaction: Dolichol phosphate, human uterine homolog + 10 ({[(mannosyl),(phosphoethanolaminyl)]-dimannosyl},{phosphoethanolaminyl})-mannosyl-glucosaminyl-acylphosphatidylinositol (M4B) = Dolichyl phosphate D-mannose + 10 (phosphoethanolaminyl-dimannosyl),(phosphoethanolaminyl)-mannosyl-glucosaminyl-acylphosphatidylinositol (H7)
Not balanced or not checked.
Compounds:
- Dolichol phosphate, human uterine homolog (MNXM1107956; biggM:dolp_U), C25H43O4P, charge -2, SMILES CC(C)=CCC/C(C)=C/CC/C(C)=C/CC/C(C)=C\CCC(C)CCOP(=O)([O-])[O-]
- ({[(mannosyl),(phosphoethanolaminyl)]-dimannosyl},{phosphoethanolaminyl})-mannosyl-glucosaminyl-acylphosphatidylinositol (M4B) (MNXM6024; biggM:mem2emgacpail_hs)
- Dolichyl phosphate D-mannose (MNXM2667; sabiorkM:6903), C31H55O9P, charge 0, SMILES CC(C)=CCC/C(C)=C/CC/C(C)=C/CC/C(C)=C\CCC(C)CCOP(=O)(O)O[C@@H]1O[C@H](CO)[C@@H](O)[C@H](O)[C@@H]1O
- (phosphoethanolaminyl-dimannosyl),(phosphoethanolaminyl)-mannosyl-glucosaminyl-acylphosphatidylinositol (H7) (MNXM5386; biggM:em2emgacpail_hs)

The same reaction in each source database:
- BiGG: H+ + 0.1 Dolichol phosphate, human uterine homolog + ({[(mannosyl),(phosphoethanolaminyl)]-dimannosyl},{phosphoethanolaminyl})-mannosyl-glucosaminyl-acylphosphatidylinositol (M4B) = 0.1 Dolichyl phosphate D-mannose, human uterine homolog + (phosphoethanolaminyl-dimannosyl),(phosphoethanolaminyl)-mannosyl-glucosaminyl-acylphosphatidylinositol (H7)

Names: H7 mannosyltransferase, endoplasmic reticulum

Source identifiers: BiGG H7MTer_U
MetaNetX MNXR143160
